Pathway figure: Signature pathway expression of xylose utilization in the genetically engineered industrial yeast Saccharomyces cerevisiae
Paper: Signature pathway expression of xylose utilization in the genetically engineered industrial yeast Saccharomyces cerevisiae. Quanzhou Feng, et al. PLoS One. 2018;13(4):e0195633. PMC5886582, F5
Automatic matches of the figure's words to Homo sapiens gene names (unchecked): PGM1, PGM3, PGM2, FBP1, NOM1, TAL1, TPI1, PGK1, ENO2, ENO1, ADH7, ADH5, ADH4, PDA1, SQSTM1, ACO1, ACO2, IDH1, PCK1, IDH2, MDH1, MDH2

Caption: A schematic illustration of significant gene expression changes for the genetically engineered Saccharomyces cerevisiae NRRL Y-50463 compared with its parental wild type industrial yeast strain NRRL Y-12632 for endogenous genes involved in glycolysis, pentose phosphate pathway and TCA cycle at 24 h using xylose as the sole source of carbon when glucose was depleted. Arrows on the left and the top from the parallel lines represent aerobic growth condition and those on the right side or at the bottom represent oxygen-limited fermentation condition. Blue or green colored arrows indicate significantly greater gene expression for aerobic and oxygen-limited condition, respectively. Arrows in red indicate repressed expression and arrows in black indicate gene expression at normal or nearly normal levels. Elements of the signature expression for strain NRRL Y-50463 were boxed in varied colors and marked as I, II and III, respectively.
